Complex: TRAPP II complex, TRAPPC2B variant
Organism: Homo sapiens
Complex Portal accession: CPX-6902
Also called: transport protein particle complex; TRAPP-II complex

Multimeric vesicle tethering complex involved in vesicle transport between endoplasmic reticulum and Golgi compartments and in the regulation of COPI vesicle coating. Acts as guanine exchange factors towards RAB1 (P62820) and RabE/Rab11 (P62491). TRAPPC4 has been implicated in tumorigenesis of colorectal cancer.

Properties: Evolutionary conserved complex and originally described in yeast, where three TRAPP complexes are known to exist: TRAPPI (CPX-1940), TRAPPII (CPX-1939) and TRAPPIII (CPX-1383). In mammals only TRAPPII (this and CPX-4749) and TRAPPIII (CPX-4750, CPX-6903) exist, they share a common core subcomplex (also called TRAPPI) formed by TRAPPC1, TRAPPC2B, TRAPPC2L, TRAPPC3, TRAPPC4 and TRAPPC5.

Gene Ontology: guanyl-nucleotide exchange factor activity (GO:0005085); TRAPPII protein complex (GO:1990071); vesicle coating (GO:0006901); endoplasmic reticulum to Golgi vesicle-mediated transport (GO:0006888); vesicle tethering (GO:0099022); cytoplasm (GO:0005737)

Components:
1. TRAPPC13 (Trafficking protein particle complex subunit 13, UniProt A5PLN9)
2. TRAPPC3 (Trafficking protein particle complex subunit 3, UniProt O43617)
3. TRAPPC2B (Trafficking protein particle complex subunit 2B, UniProt P0DI82)
4. TRAPPC10 (Trafficking protein particle complex subunit 10, UniProt P48553)
5. TRAPPC6B (Trafficking protein particle complex subunit 6B, UniProt Q86SZ2)
6. TRAPPC5 (Trafficking protein particle complex subunit 5, UniProt Q8IUR0)
7. TRAPPC9 (Trafficking protein particle complex subunit 9, UniProt Q96Q05)
8. TRAPPC2L (Trafficking protein particle complex subunit 2-like protein, UniProt Q9UL33)
9. TRAPPC4 (Trafficking protein particle complex subunit 4, UniProt Q9Y296)
10. TRAPPC1 (Trafficking protein particle complex subunit 1, UniProt Q9Y5R8)

Disease: Colorectal cancer [MONDO:0005575]: A primary or metastatic malignant neoplasm that affects the colon or rectum.
PDB structures: 3KXC, 2CFH
Evidence: biological system reconstruction evidence based on inference from background scientific knowledge used in manual assertion (ECO:0005547)
References: PMID 24917561, PMID 27066478